SRP102 (SGD:S000001637)
GO-CAM causal activity model. Organism: Saccharomyces cerevisiae S288C.

Annotated activities:
- SRP102 acts in protein targeting to ER [mutant phenotype: PMID 9679135]
- SRP102 has signal recognition particle binding [mutant phenotype: PMID 9679135]
Other statements:
- SRP102 (located in endoplasmic reticulum membrane) [direct assay: PMID 9679135]
- SRP102 (part of signal recognition particle receptor complex) [physical interaction: PMID 9679135]